Model integrating RsrA into the global ROS-responsive network in A
Illumina identification of RsrA, a conserved C2H2 transcription factor coordinating the NapA mediated oxidative stress signaling pathway in Aspergillus. Jin Woo Bok, et al. BMC Genomics. 2014;15(1):1011. PMC4252986, F8

Model integrating RsrA into the global ROS-responsive network in A. nidulans. Upon hydrogen peroxide exposure, the bZIP transcription factor NapA gets directly oxidized and thereby activates gene expression of enzymes and components (TrxA, CatB) involved in balancing the redox status of the cells. RsrA acts as a repressor of certain NapA-activated target genes, perhaps in balance with the AnCF complex. How RsrA is activated itself remains unclear.
